Reaction: an S-acylglutathione (MNXM4816) + H2O (WATER) = glutathione (MNXM490899) + a carboxylate (MNXM739611)
Not balanced or not checked.
Compounds:
- an S-acylglutathione (MNXM4816; chebi:60058), C11H15N3O7S*, charge -1, SMILES [*]C(=O)SC[C@H](NC(=O)CC[C@H]([NH3+])C(=O)[O-])C(=O)NCC(=O)[O-]
- H2O (WATER; mnx:WATER), H2O, charge 0, SMILES [H]O[H]
- glutathione (MNXM490899; chebi:57925), C10H16N3O6S, charge -1, SMILES [NH3+][C@@H](CCC(=O)N[C@@H](CS)C(=O)NCC(=O)[O-])C(=O)[O-]
- a carboxylate (MNXM739611; chebi:29067), CO2*, charge -1, SMILES [*]C(=O)[O-]

The same reaction in each source database:
- Rhea: an S-acylglutathione + H2O = a carboxylate + glutathione + H(+)

Names: glutathione thiolesterase
EC numbers: 3.1.2.7 (glutathione thiolesterase)
Source identifiers: Rhea 22708
MetaNetX MNXR166229
